pomalidomide
Gallus gallus, Comparative Toxicogenomics Database, MeSH C467566

Pomalidomide results in increased expression of mRNA:
- FGFR1, FGFR2 (PMID 30834740)

Pomalidomide binds to protein:
- CRBN (PMID 25043012)

Pomalidomide affects the expression of mRNA:
- FGFR3 (PMID 30834740)
